AHR-ligand (Aryl hydrocarbon receptor, AHR, UniProt P35869)

Organism: Homo sapiens
Modifications: 2,3,7,8-tetrachlorodibenzo-p-dioxin on AHR

Function
Ligand-activated transcriptional activator. Binds to the XRE promoter region of genes it activates. Activates the expression of multiple phase I and II xenobiotic chemical metabolizing enzyme genes (such as the CYP1A1 gene). Mediates biochemical and toxic effects of halogenated aromatic hydrocarbons. Involved in cell-cycle regulation. Likely to play an important role in the development and maturation of many tissues. Regulates the circadian clock by inhibiting the basal and circadian expression of the core circadian component PER1. Inhibits PER1 by repressing the CLOCK-ARNTL/BMAL1 heterodimer mediated transcriptional activation of PER1.

Reactions it takes part in
AHR-complex-ligand => Heat shock protein HSP 90-alpha + AHR-ligand
AHR-ligand + Aryl hydrocarbon receptor nuclear translocator => AHR-ligand-ARNT